CPLX3: innate immunity interactions
Curated in InnateDB. Organism: Homo sapiens.

APP interacts with CPLX3 (physical association). protein array, PMID 21832049